MNXR161509: Phospholipid: diacylglycerol acyltransferase (16:1(9Z)/16:0/16:0)

Reaction: 1,2-Diacyl-sn-glycerol(16:1(9Z)/16:0) + Phosphatidylethanolamine(16:1(9Z)/16:0) = Triacylglycerol (16:1(9Z)/16:0/16:0) + a 1-acyl-sn-glycero-3-phosphoethanolamine (n-C16:1)
Not balanced or not checked.
Compounds:
- 1,2-Diacyl-sn-glycerol(16:1(9Z)/16:0) (MNXM1091520; biggM:12dgr1619Z160)
- Phosphatidylethanolamine(16:1(9Z)/16:0) (MNXM1093856; biggM:pe1619Z160)
- Triacylglycerol (16:1(9Z)/16:0/16:0) (MNXM1094190; biggM:tag1619Z160160)
- a 1-acyl-sn-glycero-3-phosphoethanolamine (n-C16:1) (MNXM6601; metacycM:CPD0-2151), C21H42NO7P, charge 0, SMILES CCCCCCCCC=CCCCCCC(=O)OC[C@@H](O)COP(=O)([O-])OCC[NH3+]

The same reaction in each source database:
- BiGG PLDAGAT_HDE_PALM_PALM_PE_11_c (Phospholipid: diacylglycerol acyltransferase (16:1(9Z)/16:0/16:0)): 1-Acyl-sn-glycero-3-phosphoethanolamine (n-C16:1) + Triacylglycerol (16:1(9Z)/16:0/16:0) = 1,2-Diacyl-sn-glycerol(16:1(9Z)/16:0) + Phosphatidylethanolamine(16:1(9Z)/16:0)
